Pathway figure: NSC777201 upregulates genes related to cholesterol biosynthesis in colorectal cancer (CRC) cells
Paper: NSC777201 exhibits anticancer activity against colorectal cancer cells by inducing multiple types of cell death. Hsin-Hsuan Ho, et al. Cancer Cell Int. 2026;26(NA). PMC12836820, F7
Text mining of the figure suggests these Homo sapiens genes: FDFT1, SQLE, LSS, DHCR24, MSMO1, HSD17B7, DHCR7

Caption: NSC777201 upregulates genes related to cholesterol biosynthesis in colorectal cancer (CRC) cells. Pathway mapping of steroid biosynthesis pathways. Genes responsible for enrichment are highlighted in blue
